Pathway figure: Altered glucose metabolism and hypoxic response in alloxan-induced diabetic atherosclerosis in rabbits
Paper: Altered glucose metabolism and hypoxic response in alloxan-induced diabetic atherosclerosis in rabbits. Yunosuke Matsuura, et al. PLoS One. 2017;12(4):e0175976. PMC5391952, F2

Caption: Metabolite levels are expressed as nmol/g. Control arteries, n = 4; atherosclerotic arteries, n = 5 (Mann Whitney U-test). DHAP, dihydroxyacetone phosphate; F6P, fructose 6-phosphate; Glc, glucose; G3P, glyceraldehyde 3-phosphate; G6P, glucose 6-phosphate; PEP, phosphoenolpyruvic acid.
